Organism: Homo sapiens
Source: DisGeNet, disease

Members (10):
FGFR2, GJB2, IL12RB1, IL22, KRT17, MEFV, NCSTN, PSEN1, PSENEN, PSTPIP1

Category: Hidradenitis suppurativa, familial